Pathway: L-methionine biosynthesis via de novo pathway
Organism: Pyrococcus furiosus (strain ATCC 43587 / DSM 3638 / JCM 8422 / Vc1)

Class: Amino-acid biosynthesis

Member: Methionine synthase, gene metE (PF1269), UniProt Q8TH63, EC 2.1.1.-
  Cofactors: Zn(2+)
  Function: Catalyzes the transfer of a methyl group to L-homocysteine resulting in methionine formation. The physiological methyl donor is unknown.
  Evidence for the pathway: by sequence model
